Target: GALR1
Organism: Homo sapiens
Identifier: P47211
Protein name: Galanin receptor type 1

Regulation collected from pathway and interaction resources:
GAL (Galanin peptides) activates GALR1 [CellChatDB, CellPhoneDB, CellTalkDB, EMBRACE, Fantom5, Guide2Pharma, HINT, HPMR, HPRD, KEGG, Ramilowski2015, STRING, Wang, connectomeDB2020, iTALK, scConnect; PMID 10689365, 11481429, 11600206, 7524088, 8617199, 9168941, 9685625, 9808667, 9880084, 35594396]
GALP (Galanin-like peptide) activates GALR1 [CellChatDB, CellPhoneDB, CellTalkDB, EMBRACE, Fantom5, Guide2Pharma, HPMR, Ramilowski2015, Wang, connectomeDB2020, iTALK, scConnect; PMID 1068936515944000, 23233848, 10689365, 15944009, 16]
Signalling regulators without a cited paper, each activates GALR1: NFKB1 [Wang]; SPX [KEGG]
CREB1 (Cyclic AMP-responsive element-binding protein 1) induces transcription of GALR1 [ExTRI, GEREDB, NTNU.Curated; PMID 11145992, 15934937]

Intercellular roles and location: cell surface, extracellular, plasma membrane, plasma membrane transmembrane, receptor, transmembrane